Pathway figure: TMA and Atherosclerosis: proposed mechanisms
Paper: Polyphenol-Microbiota Interactions in Atherosclerosis: The Role of Hydroxytyrosol and Tyrosol in Modulating Inflammation and Oxidative Stress. Mojgan Morvaridzadeh, et al. Nutrients. 2025 Dec;17(23). PMC12694252, F3
Possible Homo sapiens genes, matched automatically to the figure's text: TF, VCAM1, CD36, SRA1

Caption: TMA and Atherosclerosis: proposed mechanisms. Gut microbiota, particularly Firmicutes, convert dietary precursors as L-carnitine, choline, and betaine into TMA via TMA lyase. TMA is absorbed into the bloodstream and transported to the liver, where it is oxidized by FMO3 into TMAO. Although 95% of TMAO is excreted by the kidneys, elevated circulating levels has been implicated in increased risk of ASCVD. TMAO contributes to plaque instability and rupture by enhancing platelet activation and upregulating TF and VCAM1, while simultaneously reducing NO bioavailability. In macrophages, TMAO promotes foam cell formation through the upregulation of CD36 and SRA1, impairs RCT, and exacerbates inflammation via activation of MAPK, ERK, and NF-kB signaling pathways. Endothelial dysfunction is further driven by TMAO-induced oxidative stress. Additionally, TMAO has been linked to elevated blood pressure through activation of signaling pathways involving PERK, ROS, CaMKII, PLC β3, and intracellular Ca2+. BP: blood pressure, FMO3: flavin-containing monooxygenase 3, GLP-1: glucagon-like peptide-1, ERK: extracellular signal-regulated kinase, MAPK: mitogen-activated protein kinase, NO: nitric oxide, NF-κB: nuclear factor-κB, PERK: protein kinase R-like endoplasmic reticulum kinase, SR-A1: class A1 scavenger receptor, ROS/CaMKII/PLC β3/Ca2+: reactive oxygen species/calmodulin-dependent protein kinase II/phospholipase C β3/Ca2+, RCT: reverse cholesterol transport, TMA: trimethylamine, TMAO: trimethylamine N-oxide, TF: tissue factor, VCAM1: vascular cell adhesion molecule 1. Note: Arrows indicate direction of change (↓ decrease; ↑ increase)
